# DesR regulon

Organism: Bacillus subtilis subsp. subtilis str. 168
Source: RegPrecise 3
Regulator type: Transcription factor
Regulation mode: repressor
Size: 3 genes in 1 operons
Method: comparative genomics reconstruction; positions are relative to the first gene's start codon

Regulated operons:
- des-desK-desR. Site: ATGACAA-(0)-ATGTCAT at -99 (score 7.9). Genes: des (BSU19180): Fatty-acid desaturase (EC 1.14.99.-); desK (BSU19190): Two-component sensor histidine kinase; desR (BSU19200): Two-component response regulator of cold shock, OmpR family.

Biological process: Cold shock response
Regulator family: LuxR
Regulator locus tag: BSU19200
Regulog: DesR - Bacillales
